Pathway figure: Astragaloside IV (AS-IV) action against diabetic vascular endothelial disease, diabetic vascular endothelial disease, diabetic peripheral neuropathy, and diabetic retinopathy
Paper: A systematic review of astragaloside IV effects on animal models of diabetes mellitus and its complications. Caiyan Qu, et al. Heliyon. 2024 Mar 15;10(5). PMC10909731, F3
Possible Homo sapiens genes, matched automatically to the figure's text: MAPK8, MAPK9, MAPK10, TNF, IL6, CRK, MAPK14, MAPK1, AIMP2, GRAP2, AHSA1, POLDIP2, MAPK11, MAPK12, MAPK13, BCL2, MAPK3, NFKB1, AKT1, AKT2, AKT3, TLR4, NFE2L1, PPARGC1A, SIRT1, TP53, TP63, TP73

Caption: Mechanism of Astragaloside IV (AS-IV) action against diabetic vascular endothelial disease, diabetic vascular endothelial disease, diabetic peripheral neuropathy, and diabetic retinopathy. Illustration of the therapeutic mechanism of AS-IV in diabetic vascular disease, cardiomyopathy, retinopathy, and peripheral neuropathy. In diabetic vascular disease, AS-IV improves vascular endothelial lesions by inhibiting the P38 and JNK signaling pathways and reducing inflammation via activation of the SUMOylation pathway. Similarly, AS-IV can reduce the expression of Bcl2 and pAKT/AKT proteins to protect cardiomyocytes and attenuate the expression of TLR4 in bone marrow mesenchymal stem cells through the NF-kB signaling pathway. AS-IV regulates the release of peroxisome proliferator-activated receptor γ coactivator 1-α (PGc-1α) and nuclear respiratory factor 1 (nrF 1). In retinopathy, AS-IV mainly inhibits ERK1/2 phosphorylation and NF-kB activation and upregulates the expression of miR-128, increasing Bcl-2 protein. AS-IV inhibits diabetic peripheral neuropathy mainly by elevating Na+/K + ATPase and protects against neuropathy by inhibiting SIRT1/p53 signaling
